DAB2: innate immunity interactions
Curated in InnateDB. Organism: Homo sapiens.

- PIN1 physically associates with DAB2 (physical association). pull down, epithelial cell, cervical cancer cell line, PMID 12881709